MNXR165107: reaction in the MetaNetX namespace

Reaction: a reduced flavin + O2 + 3-methyl-2-butenenitrile = an oxidized flavin + (Z)-4-hydroxy-3-methylbut-2-enenitrile + H2O
Not balanced or not checked.
Compounds:
- a reduced flavin (MNXM728238; chebi:62787), C12H11N4O2*, charge 0, SMILES [*]N1C2=CC(C)=C(C)C=C2NC2=C1NC(=O)NC2=O
- O2 (MNXM735438; chebi:15379), O2, charge 0, SMILES O=O
- 3-methyl-2-butenenitrile (MNXM819519; metacycM:CPD-22479), C5H7N, charge 0, SMILES CC(C)=CC#N
- an oxidized flavin (MNXM729100; chebi:60531), C12H8N4O2*, charge -1, SMILES [*]N1C2=CC(C)=C(C)C=C2N=C2C(=O)[N-]C(=O)N=C21
- (Z)-4-hydroxy-3-methylbut-2-enenitrile (MNXM819520; metacycM:CPD-22480), C5H7NO, charge 0, SMILES C/C(=C/C#N)CO
- H2O (WATER; mnx:WATER), H2O, charge 0, SMILES [H]O[H]

The same reaction in each source database:
- MetaCyc RXN-20860: 3-methyl-2-butenenitrile + a reduced [NADPH-hemoprotein reductase] + dioxygen => (Z)-4-hydroxy-3-methylbut-2-enenitrile + an oxidized [NADPH-hemoprotein reductase] + H2O
